BioModels BIOMD0000000376: Bertram2007_IsletCell_Oscillations

Organism: Homo sapiens
Publication: PMID 17172305
Annotated as: GO:0061469, GO:0006096, GO:0044342

This is the model described in the article:
Interaction of glycolysis and mitochondrial respiration in metabolic oscillations of pancreatic islets.
Bertram R, Satin LS, Pedersen MG, Luciani DS, Sherman A. Biophys J. 2007 Mar 1;92(5):1544-55. Pubmed ID:
17172305, doi: 10.1529/biophysj.106.097154.
Abstract:
Insulin secretion from pancreatic beta-cells is oscillatory, with a typical period of 2-7 min, reflecting oscillations in membrane potential and the cytosolic Ca(2+) concentration. Our central hypothesis is that the slow 2-7 min oscillations are due to glycolytic oscillations, whereas faster oscillations that are superimposed are due to Ca(2+) feedback onto metabolism or ion channels. We extend a previous mathematical model based on this hypothesis to include a more detailed description of mitochondrial metabolism. We demonstrate that this model can account for typical oscillatory patterns of membrane potential and Ca(2+) concentration in islets. It also accounts for temporal data on oxygen consumption in islets. A recent challenge to the notion that glycolytic oscillations drive slow Ca(2+) oscillations in islets are data showing that oscillations in Ca(2+), mitochondrial oxygen consumption, and NAD(P)H levels are all terminated by membrane hyperpolarization. We demonstrate that these data are in fact compatible with a model in which glycolytic oscillations are the key player in rhythmic islet activity. Finally, we use the model to address the recent finding that the activity of islets from some mice is uniformly fast, whereas that from islets of other mice is slow. We propose a mechanism for this dichotomy.
This model was taken from the
CellML repository and automatically converted to SBML.
The original model was:
Bertram, Satin, Pedersen, Luciani, Sherman, 2007 version 02
The original CellML model was created and curated by:
Catherine May Lloyd
c.lloyd(at)auckland.ac.nz
The University of Auckland, Bioengineering Institute

Compartments: Compartment (size 1)

Species
- Vm: initial -60
- n: initial 0; GO:0005251
- G6P: initial 301; CHEBI:14314
- FBP: initial 2.16; CHEBI:16905
- NADHm: initial 0.4; CHEBI:16908
- delta_psi: initial 164
- Cam: initial 0.2; CHEBI:29108
- ADPm: initial 11.1; CHEBI:16761
- adp: initial 1137; CHEBI:16761
- c: initial 0.17; CHEBI:29108
- Caer: initial 345; CHEBI:29108

Rules and equations
- Ik = gK * n * (Vm - VK)
- n_infinity = 1 / (1 + exp((-(16 + Vm)) / 5))
- m_infinity = 1 / (1 + exp((-(20 + Vm)) / 12))
- Ica = gCa * m_infinity * (Vm - VCa)
- Ikca = gkCa * c^2 / (c^2 + kd^2) * (Vm - VK)
- mgadp = 0.165 * adp
- topo = 0.08 * (1 + 2 * mgadp / 17) + 0.89 * (mgadp / 17)^2
- adp3m = 0.135 * adp
- JGPDH = kGPDH * FBP^(1 / 2)
- F6P = 0.3 * G6P
- topa2 = topa1
- weight3 = F6P^2 / k3
- topa3 = topa2 + weight3
- weight5 = FBP / k2
- weight7 = FBP * F6P^2 / (k2 * f23 * k3)
- weight9 = AMP / k1
- weight11 = AMP * F6P^2 / (k1 * k3 * f13)
- weight13 = AMP * FBP / (k1 * k2)
- weight15 = AMP * FBP * F6P^2 / (k1 * k2 * f23 * f13 * k3)
- topb = weight15
- JO = p4 * NADHm / (p5 + NADHm) / (1 + exp((delta_psi - p6) / p7))
- NADm = NADmtot - NADHm
- JPDH = p1 / (p2 + NADHm / NADm) * Cam / (p3 + Cam) * (JGPDH + JGPDHbas)
- JHres = p8 * NADHm / (p9 + NADHm) * 1 / (1 + exp((delta_psi - p10) / p11))
- JGK_ms = kappa * JGK
- JHleak = p17 * delta_psi + p18
- Juni = (p21 * delta_psi - p22) * c^2
- JNaCa = p23 * Cam / c * exp(p24 * delta_psi)
- Jmito = JNaCa - Juni
- ATPm = Amtot - ADPm
- JF1F0 = p16 * p13 / (p13 + ATPm) * 1 / (1 + exp((p14 - delta_psi) / p15))
- JHatp = 3 * JF1F0
- RATm = ATPm / ADPm
- JANT = p19 * RATm / (RATm + p20) * exp(0.5 * FRT * delta_psi)
- atp = atot - adp
- atp4m = 0.05 * atp
- bottomo = (1 + mgadp / 17)^2 * (1 + adp3m / 26 + atp4m / 1)
- katpo = topo / bottomo
- Ikatp = gkATP_ * katpo * (Vm - VK)
- weight2 = atp^2 / k4
- bottom2 = bottom1 + weight2
- bottom3 = bottom2 + weight3
- weight4 = (F6P * atp)^2 / (k3 * k4 * f43)
- topa4 = topa3 + weight4
- bottom4 = bottom3 + weight4
- topa5 = topa4
- bottom5 = bottom4 + weight5
- weight6 = FBP * atp^2 / (k2 * f42 * k4)
- topa6 = topa5
- bottom6 = bottom5 + weight6
- topa7 = topa6 + weight7
- bottom7 = bottom6 + weight7
- weight8 = FBP * F6P^2 * atp^2 / (k2 * f23 * f42 * f43 * k3 * k4)
- topa8 = topa7 + weight8
- topa9 = topa8
- bottom8 = bottom7 + weight8
- bottom9 = bottom8 + weight9
- weight10 = AMP * atp^2 / (k1 * k4 * f41)
- topa10 = topa9
- bottom10 = bottom9 + weight10
- topa11 = topa10 + weight11
- bottom11 = bottom10 + weight11
- weight12 = AMP * F6P^2 * atp^2 / (k1 * f13 * f41 * f43 * k3 * k4)
- topa12 = topa11 + weight12
- bottom12 = bottom11 + weight12
- topa13 = topa12
- bottom13 = bottom12 + weight13
- weight14 = AMP * FBP * atp^2 / (k1 * k2 * f42 * f41 * k4)
- topa14 = topa13
- bottom14 = bottom13 + weight14
- topa15 = topa14
- bottom15 = bottom14 + weight15
- weight16 = AMP * FBP * F6P^2 * atp^2 / (k1 * k2 * k3 * k4 * f23 * f13 * f42 * f41 * f43)
- topa16 = topa15 + weight16
- bottom16 = bottom15 + weight16
- JPFK = (VmaxPFK * lambda * topa16 + VmaxPFK * topb) / bottom16
- JPFK_ms = kappa * JPFK
- Jhyd = (khyd * c + khydbas) * atp
- Jmem = -(alpha * Ica + kPMCA * (c - Cbas))
- Jleak = pleak * (Caer - c)
- JSERCA = kSERCA * c
- Jer = Jleak - JSERCA
- delta = 3.9 / 53.2
- d(Vm)/dt = (-(Ik + Ica + Ikca + Ikatp)) / cm
- d(n)/dt = (n_infinity - n) / tau_n
- d(G6P)/dt = JGK_ms - JPFK_ms
- d(FBP)/dt = JPFK_ms - 0.5 * JGPDH
- d(NADHm)/dt = gamma * (JPDH - JO)
- d(delta_psi)/dt = (JHres - (JHatp + JANT + JHleak + JNaCa + 2 * Juni)) / Cmito
- d(Cam)/dt = (-fmito) * Jmito
- d(ADPm)/dt = gamma * (JANT - JF1F0)
- d(adp)/dt = (-delta) * JANT + Jhyd
- d(c)/dt = fcyt * (Jmem + Jer + delta * Jmito)
- d(Caer)/dt = (-fer) * Vc_Ver * Jer

Parameters
cm = 5300; gK = 2700; tau_n = 20; gCa = 1000; gkCa = 300; kd = 0.5; gkATP_ = 16000; kGPDH = 0.0005; bottom1 = 1; weight1 = 1; topa1 = 0; k1 = 30
k2 = 1; k3 = 50000; k4 = 220; VmaxPFK = 5; f13 = 0.02; f43 = 20; f23 = 0.2; f42 = 20; f41 = 20; lambda = 0.06; p1 = 400; p2 = 1
p3 = 0.01; JGPDHbas = 0.0005; p4 = 0.6; p5 = 0.1; p6 = 177; p7 = 5; NADmtot = 10; Cmito = 1.8; p8 = 7; p9 = 0.1; p10 = 177; p11 = 5
p13 = 10; p14 = 190; p15 = 8.5; p16 = 35; JGK = 0.4; p17 = 0.002; p18 = -0.03; p19 = 0.35; p20 = 2; FRT = 0.0374101; p21 = 0.04; p22 = 1.1
p23 = 0.01; p24 = 0.016; fmito = 0.01; Amtot = 15; khyd = 5e-05; khydbas = 5e-05; atot = 2500; fcyt = 0.01; kPMCA = 0.1; alpha = 4.5e-06; Cbas = 0.05; pleak = 0.0002
kSERCA = 0.4; fer = 0.01; Vc_Ver = 31; gamma = 0.001; kappa = 0.001; VK = -75; VCa = 25; AMP = 500